MNXR123292: reaction in the MetaNetX namespace

Reaction: a holo-[2,3-dihydroxybenzoyl-carrier protein] + 2,3-dihydroxybenzoyl-5'-AMP = a 2,3-dihydroxybenzoyl-[2,3-dihydroxybenzoyl-carrier protein] + H(+) + AMP
Mass and charge balanced.

The same reaction in each source database:
- MetaCyc RXN0-6442: (2,3-dihydroxybenzoyl)adenylate + a holo-[2,3-dihydroxybenzoyl-carrier protein] => a 2,3-dihydroxybenzoyl-[2,3-dihydroxybenzoyl-carrier protein] + AMP + H+
